Type: protein
Organism: Homo sapiens

Targets:
[this protein] is a component of BOS complex, NOMO1 variant (complex). PMID 36261522
[this protein] is a component of BOS complex, NOMO2 variant (complex). PMID 36261522
[this protein] is a component of BOS complex, NOMO3 variant (complex). PMID 36261522

Regulator: TMEM147
Identifier: Q9BVK8
Protein name: BOS complex subunit TMEM147